Possible Homo sapiens genes, matched automatically to the figure's text: ARHGEF12, NOS1, NOS2, NOS3, SLC2A1, NT5C2

Caption: Schematic representation of the endogenous crosstalk between L-arginine/NO and L-cysteine/H2S leading to an increased expression of cGMP and 5′GMP, with direct consequence in hyperpolarization and relaxation. 5′GMP: (5′ guanilyl monophosphate); cGMP: (cyclic guanilyl monophosphate); GTP: guanilyl triphosphate; NOS: nitric oxide synthase; CSE: cystathionine gamma lyase.
Paper: H2S- and NO-releasing gasotransmitter platform: A crosstalk signaling pathway in the treatment of acute kidney injury. Joana Claudio Pieretti, et al. Pharmacol Res. 2020 Nov;161:105121-105121. PMC7426260, F6
Pathway figure: Endogenous crosstalk between L-arginine/NO and L-cysteine/H2S leading to an increased expression of cGMP and 5′GMP, with direct consequence in hyperpolarization and relaxation
